IRF2 (Homo sapiens): relations recorded in Comparative Toxicogenomics Database
Pathway Commons computed the links between genes from records about chemicals. Many just mean that two genes share a chemical or a treatment in the cited papers.

IRF2 has its expression controlled by IFNA1 [PMID 20370541]; IFNA13 [PMID 20370541].
IRF2 is affected by (-)-epigallocatechin 3-gallate [PMID 22079256]; 17beta-estradiol [PMID 31614463]; 2-palmitoylglycerol [PMID 37199045]; CGP 52608 [PMID 28238834]; Flavonoids analog [PMID 15465739]; afimoxifene [PMID 21233418]; aflatoxin B1 [PMID 27153756, 30157460]; all-trans-retinoic acid [PMID 33167477]; atrazine [PMID 22378314, 25929836]; benzo[a]pyrene [PMID 27901495]; benzo[a]pyrene diol epoxide I [PMID 19150397, 20382639]; benzo[e]pyrene [PMID 30157460]; bisphenol A [PMID 31601247]; cisplatin [PMID 27392435]; cyclosporin A [PMID 20106945, 25562108]; doxorubicin [PMID 29803840]; estrogen [PMID 21233418]; melphalan [PMID 22363485]; methapyrilene [PMID 30157460]; methyl methanesulfonate [PMID 23649840]; nickel atom [PMID 23195993]; nickel dichloride [PMID 17312168]; ozone [PMID 35430440]; paracetamol [PMID 21420995, 22230336, 27761495, 33387578]; polyphenol [PMID 15465739].
IRF2 is affected by potassium chromate [PMID 22079256]; sarin [PMID 19522546]; silicon dioxide [PMID 25895662]; tris(2-butoxyethyl) phosphate [PMID 29024780]; valproic acid [PMID 23179753, 25979313, 29154799]; zidovudine [PMID 20370541]; zoledronic acid [PMID 24714768].
IRF2 is in a complex with RORA.